Relations of Homo sapiens PIK3R3 in Recon X, through Pathway Commons
Pathway Commons derived these pairs by rule from the database's reactions. Any PMIDs belong to those reactions, and may not test the pair.

PIK3R3 catalyses a step that follows the step catalysed by CDIPT [PMID 2425833, 7624799, 7628435, 7713498, 8246984, 9113989 and 3 more]; INPP5B [PMID 7624799, 7713498, 7721860, 7761412, 8246984, 9113989 and 5 more]; INPP5E [PMID 7624799, 7713498, 7721860, 7761412, 8246984, 9113989 and 5 more]; OCRL [PMID 7624799, 7713498, 7721860, 7761412, 8246984, 9113989 and 5 more]; PI4K2A [PMID 164238, 2174051, 7624799, 7713498, 8246984, 8662589 and 23 more]; PI4KB [PMID 164238, 2174051, 7624799, 7713498, 8246984, 8662589 and 10 more]; PIK3C2A [PMID 9043658, 9211928, 10358929, 11493657]; PIK3C2B [PMID 9043658, 9211928, 10358929, 11493657]; PIK3C2G [PMID 9043658, 9211928, 10358929, 11493657]; PIK3C3 [PMID 9043658, 9211928, 10358929, 11493657]; PIK3CA [PMID 9043658, 9211928, 10358929, 11493657]; PIK3CG [PMID 9043658, 9211928, 10358929, 11493657]; PIP4K2A [PMID 164238, 1374684, 1381348, 2174051, 2466336, 2538472 and 130 more]; PIP4K2B [PMID 164238, 1374684, 1381348, 2174051, 2466336, 2833705 and 129 more]; PIP4K2C [PMID 164238, 1374684, 1381348, 2174051, 2466336, 2833705 and 129 more]; PIP5K1A [PMID 164238, 1374684, 1381348, 2170402, 2174051, 2466336 and 141 more]; PIP5K1B [PMID 164238, 1374684, 1381348, 2174051, 2466336, 2833705 and 141 more]; PIP5K1C [PMID 164238, 1374684, 1381348, 2174051, 2466336, 2833705 and 141 more]; PLD2 [PMID 3135804, 7624799, 7628435, 7713498, 8246984, 9113989 and 3 more]; SYNJ1 [PMID 7624799, 7713498, 7721860, 7761412, 8246984, 9113989 and 24 more]; SYNJ2 [PMID 7624799, 7713498, 7721860, 7761412, 8246984, 9113989 and 24 more].
PIK3R3 catalyses a step that precedes the step catalysed by INPP5A [PMID 2174051, 7624799, 7713498, 8246984, 9113989, 10358929 and 2 more]; INPP5B [PMID 1718960, 2174051, 7624799, 7713498, 8246984, 9113989 and 5 more]; INPP5D [PMID 1374684, 1381348, 2174051, 2466336, 2833705, 7543144 and 132 more]; INPP5E [PMID 2174051, 7624799, 7713498, 8246984, 9113989, 10358929 and 5 more]; INPPL1 [PMID 1374684, 1381348, 2174051, 2466336, 2833705, 7543144 and 133 more]; PI4K2A [PMID 7624799, 7628435, 7713498, 8246984, 9113989, 9211928 and 5 more]; PI4KB [PMID 7624799, 7628435, 7713498, 8246984, 9113989, 9211928 and 5 more]; PIP4K2A [PMID 7624799, 7628435, 7713498, 8246984, 9113989, 9211928 and 6 more]; PIP4K2B [PMID 7624799, 7628435, 7713498, 8246984, 9113989, 9211928 and 6 more]; PIP4K2C [PMID 7624799, 7628435, 7713498, 8246984, 9113989, 9211928 and 6 more]; PIP5K1A [PMID 1850246, 1851250, 2174884, 7624799, 7628435, 7713498 and 26 more]; PIP5K1B [PMID 1850246, 1851250, 2174884, 7624799, 7628435, 7713498 and 26 more]; PIP5K1C [PMID 1850246, 1851250, 2174884, 7624799, 7628435, 7713498 and 26 more]; SYNJ1 [PMID 2174051, 7624799, 7713498, 8246984, 8552192, 9113989 and 5 more]; SYNJ2 [PMID 2174051, 7624799, 7713498, 8246984, 9113989, 9388224 and 5 more].
PIK3R3 controls consumption of 1-phosphatidyl-1D-myo-inositol 4,5-bisphosphate [PMID 2174051, 7624799, 7713498, 8246984, 9113989, 11752399 and 3 more]; 1-phosphatidyl-1D-myo-inositol 4-phosphate(3-) [PMID 7624799, 7713498, 8246984, 9113989, 9337861, 9830063 and 1 more]; 1-phosphatidyl-1D-myo-inositol 5-phosphate(3-) [PMID 10358929]; 1-phosphatidyl-1D-myo-inositol(1-) [PMID 7624799, 7628435, 7713498, 8246984, 9113989, 9337861 and 2 more].
PIK3R3 controls production of 1-phosphatidyl-1D-myo-inositol 3,4,5-trisphosphate(7-) [PMID 1374684, 1381348, 2174051, 2466336, 2833705, 7543144 and 118 more]; 1-phosphatidyl-1D-myo-inositol 3,4-bisphosphate(5-) [PMID 7624799, 7713498, 8246984, 9113989, 9337861, 9830063 and 1 more]; 1-phosphatidyl-1D-myo-inositol 3,5-bisphosphate(5-) [PMID 10358929]; 1-phosphatidyl-1D-myo-inositol 3-phosphate(3-) [PMID 7624799, 7628435, 7713498, 8246984, 9113989, 9337861 and 2 more].
PIK3R3 is in a complex with PIK3CA [PMID 14681455, 20379207, 22402981, 24587488]; PIK3CB [PMID 14681455, 20379207, 24587488, 26140278]; PIK3CD [PMID 14681455, 20379207, 24587488].